Pathway figure: Deciphering and engineering the polyunsaturated fatty acid synthase pathway from eukaryotic microorganisms
Paper: Deciphering and engineering the polyunsaturated fatty acid synthase pathway from eukaryotic microorganisms. Pengfei Guo, et al. Front Bioeng Biotechnol. 2022;10:1052785. PMC9702510, F2

Caption: Proposed PUFA biosynthetic machinery in eukaryotic PUFA synthases. Different domains are indicated by colors. ACP, acyl carrier protein domain; MAT, malonyl-CoA: ACP transacylase domain; KS, ketoacyl-ACP synthase domain; CLF, chain length factor domain; KR, ketoacyl-ACP reductase domain; DHPKS, PKS-like dehydratase domain; DHFabA, FabA-like dehydratase domain; ER, enoyl-ACP reductase domain; AT, acyltransferase domain. Dotted arrows indicate possible reactions, and domains with dashed outlines indicate their possible involvement in related reactions. The atoms lost in the decarboxylation of malonyl-ACP are shown in red. Different background colors are given to different parts of β-ketoacyl-ACP formed by condensation.
